A KEGG ortholog group

[Pathways]
Two-component system (map02020)

[Functional classification]
KEGG Orthology (KO) > Not Included in Pathway or Brite > Unclassified: metabolism > Enzymes with EC numbers

Name of this ortholog: methionine sulfoxide reductase catalytic subunit
KEGG ortholog K07147
Symbol: msrP
EC: 1.8.-.-

[Genes in model organisms]
Escherichia coli K-12 MG1655: msrP
Pseudomonas aeruginosa PAO1: PA4692

[Cross-references]
COG: COG2041

[References]
Loschi L et al. Structural and biochemical identification of a novel bacterial oxidoreductase. J Biol Chem 279:50391-400 (2004) doi:10.1074/jbc.M408876200
Gennaris A et al. Repairing oxidized proteins in the bacterial envelope using respiratory chain electrons. Nature 528:409-12 (2015) doi:10.1038/nature15764
